Variant: DDOST deficiency
KEGG variant 1650v1, Homo sapiens
Type: Loss of function
Gene: DDOST  dolichyl-diphosphooligosaccharide--protein glycosyltransferase non-catalytic subunit

Variations:
* mutations; OmimVar: 602202

Networks:
* N-Glycan biosynthesis (nt06015)

Diseases:
* Congenital disorders of glycosylation type I (H00118)

References:
* Jones MA et al. DDOST mutations identified by whole-exome sequencing are implicated in congenital disorders of glycosylation. Am J Hum Genet 90:363-8 (2012) PMID:22305527
